MNXR136139: alpha-N-arabinofuranosidase

Reaction: 3 L-arabinose = arabinan + 3 H2O
Not balanced or not checked.
EC numbers: 3.2.1.55 (non-reducing end alpha-L-arabinofuranosidase)

The same reaction in each source database:
- ModelSEED rxn09988 (alpha-N-arabinofuranosidase; LAAF): 3 H2O + Arabinan = 3 L-Arabinose
